Deleted entry
EC 2.8.3.7
Class: Transferases > Transferring sulfur-containing groups > CoA-transferases

Comment
* Deleted entry: succinate-citramalate CoA-transferase. The activity has now been shown to be due to two separate enzymes described by EC 2.8.3.22, succinyl-CoA-L-malate CoA-transferase, and EC 2.8.3.20, succinyl-CoA-D-citramalate CoA-transferase

History
* EC 2.8.3.7 created 1972, deleted 2014
